Type: protein
Organism: Homo sapiens

Curated causal relations that act on it:
- DYRK1A (Dual specificity tyrosine-phosphorylation-regulated kinase 1A) up-regulates the activity of [this protein] by phosphorylation.
  Evidence (PMID 22514676; Homo sapiens): The phosphorylation of [this protein] and MAP2 by Dyrk1A was further confirmed by immunoprecipitating these proteins from the soluble fraction obtained after phosphorylating MTs (XREF_FIG).
- estramustine (chemical) down-regulates the activity of [this protein] by chemical inhibition.
  Evidence (PMID 1647395; Homo sapiens, DU-145 cell): Estramustine is a novel anti-microtubule drug shown to bind MAP-1 and MAP-2 (microtubule-associated proteins) in vitro. In this paper we have shown that estramustine specifically binds MAP-1A in Du 145a cells, resulting in disruption of MAP-1A microtubules and inhibition of type IV collagenase secretion.

Regulated entity: MAP1A
Identifier: P78559
Protein name: Microtubule-associated protein 1A